Reaction: UDP-D-glucose + Vitexin <-> UDP + Vitexin 2''-O-beta-D-glucoside (SABIO-RK)
Pathways: Flavone and flavonol biosynthesis
KEGG Reaction: R03565